formaldehyde oxidation VII (THF pathway) (MetaCyc pathway; reactions matched in BKMS-react)

- 3-methyl-2-oxobutanoate hydroxymethyltransferase (EC 2.1.2.11) [Saccharomyces cerevisiae S288C ECM31; Escherichia coli K-12 panB; Arabidopsis thaliana KPHMT1, KPHMT2; Bacillus subtilis subsp. subtilis str. 168 panB];  (EC SPONTANEOUS): Tetrahydrofolate + Formaldehyde <=> 5,10-Methylenetetrahydrofolate + H2O
   note: Non-enzymatic reaction; This reaction is spontaneous; natural substrates
   ids: KEGG R09093; MetaCyc RXN-2881; BRENDA BS320035
- methylenetetrahydrofolate dehydrogenase (NAD+) (EC 1.5.1.15) [Homo sapiens MTHFD2L, MTHFD2; Mus musculus Mthfd2l, Mthfd2; Saccharomyces cerevisiae S288C MTD1]; methylenetetrahydrofolate dehydrogenase (NADP+) (EC 1.5.1.5) [Homo sapiens MTHFD1, MTHFD2L; Mus musculus Mthfd1, Mthfd2l; Saccharomyces cerevisiae S288C ADE3, MIS1; Escherichia coli K-12 folD; Arabidopsis thaliana FOLD1, FOLD2, FOLD3, FOLD4; Bacillus subtilis subsp. subtilis str. 168 folD]: 5,10-methylenetetrahydrofolate + NADP+ = 5,10-methenyltetrahydrofolate + NADPH + H+
   note: natural substrates
   ids: KEGG R01220; MetaCyc METHYLENETHFDEHYDROG-NADP-RXN; SABIO-RK 73; BRENDA BR36902,BS454753
- methenyltetrahydrofolate cyclohydrolase (EC 3.5.4.9) [Homo sapiens MTHFD1, MTHFD2L, MTHFD2; Mus musculus Mthfd1, Mthfd2l, Mthfd2; Saccharomyces cerevisiae S288C ADE3, MIS1; Escherichia coli K-12 folD; Arabidopsis thaliana FOLD1, FOLD2, FOLD3, FOLD4; Bacillus subtilis subsp. subtilis str. 168 folD]: 5,10-methenyltetrahydrofolate + H2O = 10-formyltetrahydrofolate
   note: natural substrates
   ids: KEGG R01655; MetaCyc METHENYLTHFCYCLOHYDRO-RXN; SABIO-RK 74; BRENDA BR22746
- formyltetrahydrofolate deformylase (EC 3.5.1.10) [Escherichia coli K-12 purU; Arabidopsis thaliana PURU1, PURU2; Bacillus subtilis subsp. subtilis str. 168 purU]: 10-formyltetrahydrofolate + H2O = formate + tetrahydrofolate
   note: This reaction produces formate from formyl-THF, providing the major source of formate for the purT-dependent synthesis of 5'-phosphoribosyl-N-formylglycinamide (FGAR) during aerobic growth. It may also play a role in regulating the 1-carbon pool.; natural substrates
   ids: KEGG R00944; MetaCyc FORMYLTHFDEFORMYL-RXN; SABIO-RK 1259; BRENDA BR22680
Gene names in square brackets are Swiss-Prot proteins with that EC number.